SNR60 (SGD:S000006451)
GO-CAM causal activity model. Organism: Saccharomyces cerevisiae S288C.

Annotated activities:
- SNR60 acts in rRNA methylation [mutant phenotype: PMID 10024243]
- SNR60 has rRNA 2'-O-ribose methylation guide activity [match to sequence model: PMID 10024243]
Other statements:
- SNR60 (located in nucleolus) [curator inference: PMID 10024243]
- SNR60 (part of box C/D methylation guide snoRNP complex) [curator inference: PMID 10024243]